A KEGG ortholog group

Pathways:
- Nucleocytoplasmic transport (map03013)

Functional classification:
- KEGG Orthology (KO) > Brite Hierarchies > Protein families: genetic information processing > Transfer RNA biogenesis
- KEGG Orthology (KO) > Brite Hierarchies > Protein families: genetic information processing > Chromosome and associated proteins
- Transfer RNA biogenesis > Eukaryotic type > tRNA transport factors > tRNA export factors
- Chromosome and associated proteins > Eukaryotic type > Gene silencing > microRNA pathway > Other miRNA pathway proteins

Name of this ortholog: exportin-5
KEGG ortholog K14289
Symbol: XPO5

Genes in model organisms:
- Homo sapiens (human): XPO5
- Mus musculus (house mouse): Xpo5
- Drosophila melanogaster (fruit fly): Ranbp21
- Saccharomyces cerevisiae (budding yeast): MSN5
- Arabidopsis thaliana (thale cress): HST
- Rattus norvegicus (rat): Xpo5
- Danio rerio (zebrafish): xpo5
- Schizosaccharomyces pombe (fission yeast): msn5
- Oryza sativa japonica (Japanese rice): 4325820

References:
- Calado A et al. Exportin-5-mediated nuclear export of eukaryotic elongation factor 1A and tRNA. EMBO J 21:6216-24 (2002) doi:10.1093/emboj/cdf620
